protein O-mannosylation II (mammals, core M1 and core M2) (MetaCyc pathway; reactions matched in BKMS-react)

- undecaprenyl-phosphate mannosyltransferase (EC 2.4.1.54); dolichyl-phosphate beta-D-mannosyltransferase (EC 2.4.1.83) [Homo sapiens DPM1; Mus musculus Dpm1; Saccharomyces cerevisiae S288C DPM1; Arabidopsis thaliana DPMS1]: GDP-alpha-D-mannose + dolichyl phosphate = GDP + dolichyl beta-D-mannosyl phosphate
   note: natural substrates
   ids: KEGG R01009; MetaCyc 2.4.1.83-RXN; SABIO-RK 1301; BRENDA BR44254
- dolichyl-phosphate-mannose-protein mannosyltransferase (EC 2.4.1.109) [Homo sapiens POMT1, POMT2, TMEM260, TMTC1, TMTC2, TMTC3, TMTC4; Mus musculus Pomt1, Pomt2, Tmem260, Tmtc1, Tmtc2, Tmtc3, Tmtc4; Saccharomyces cerevisiae S288C PMT1, PMT2, PMT3, PMT4, PMT5, PMT6, PMT7]: dolichyl beta-D-mannosyl phosphate + [protein]-(L-serine/L-threonine) = dolichyl phosphate + 3-O-(alpha-D-mannosyl)-(Ser/Thr)-[protein] + H+
   note: natural substrates, polymer, protein
   ids: MetaCyc 2.4.1.109-RXN
-  (EC 2.4.1.M30): UDP-N-acetyl-alpha-D-glucosamine + 3-O-(alpha-D-mannosyl)-(Ser/Thr)-[protein] = 3-O-[beta-D-GlcNAc-(1rarr2)-alpha-D-mannosyl]-(Ser/Thr)-[protein] + H+ + UDP
   note: natural substrates, protein
   ids: MetaCyc RXN-18948
-  (EC 2.4.1): UDP-N-acetyl-alpha-D-glucosamine + 3-O-[beta-D-GlcNAc-(1rarr2)-alpha-D-mannosyl]-(Ser/Thr)-[protein] = 3-O-{beta-D-GlcNAc-(1rarr2)-[beta-D-GlcNAc-(1rarr6)-]-alpha-D-mannosyl}-(Ser/Thr)-[protein] + UDP + H+
   note: natural substrates, protein
   ids: MetaCyc RXN-18949
- no enzyme assigned: dolichyl beta-D-mannosyl phosphate = dolichyl beta-D-mannosyl phosphate
   note: natural substrates, polymer
   ids: MetaCyc RXN-16594
Gene names in square brackets are Swiss-Prot proteins with that EC number.